MNXR197605: reaction in the MetaNetX namespace

Reaction: 4 D-alanine (MNXM1105731) + a peptidoglycan with L,D cross-links  (mycobacteria) (MNXM15412) = a nascent peptidoglycan (mycobacteria) (MNXM1562750) + a peptidoglycan internal segment (mycobacteria) (MNXM1562751) + 3 H2O (WATER)
Not balanced or not checked.
Compounds:
- D-alanine (MNXM1105731; chebi:57416), C3H7NO2, charge 0, SMILES C[C@@H]([NH3+])C(=O)[O-]
- a peptidoglycan with L,D cross-links  (mycobacteria) (MNXM15412; metacycM:CPD-11999), C198H307N28O87P2*3, charge -10, SMILES [*]O[C@@H]1O[C@H](CO)[C@@H](O[C@@H]2O[C@H](CO)[C@@H](O[C@@H]3O[C@H](CO)[C@@H](O[C@@H]4O[C@H](CO)[C@@H](O[*])[C@H](O)[C@H]4NC(C)=O)[C@H](O[C@H](C)C(=O)N[C@@H](C)C(=O)N[C@H](CCC(=O)N[C@@H](CCC[C@@H]([NH3+])C(=O)N[C@H](CCC[C@H](NC(=O)CC[C@@H](NC(=O)[C@H](C)NC(=O)[C@@H](C)O[C@@H]4[C@@H](NC(C)=O)[C@H](O[C@H]5[C@H](O)[C@@H](NC(C)=O)[C@H](O[C@H]6[C@H](O[C@H](C)C(=O)N[C@@H](C)C(=O)N[C@H](CCC(=O)N[C@@H](CCC[C@@H]([NH3+])C(=O)[O-])C(=O)N[C@H](C)C(=O)[O-])C(=O)[O-])[C@@H](NC(C)=O)[C@@H](OP(=O)([O-])OP(=O)([O-])OC/C=C(/C)CC/C=C(/C)CC/C=C(/C)CC/C=C(/C)CC/C=C(/C)CC/C=C(/C)CC/C=C(/C)CC/C=C(\C)CC/C=C(\C)CCC=C(C)C)O[C@@H]6CO)O[C@@H]5CO)O[C@H](CO)[C@H]4O[C@@H]4O[C@H](CO)[C@@H](O[*])[C@H](O)[C@H]4NC(C)=O)C(=O)[O-])C(=O)N[C@H](C)C(=O)[O-])C(=O)[O-])C(=O)N[C@H](C)C(=O)[O-])C(=O)[O-])[C@H]3NC(C)=O)[C@H](O)[C@H]2NC(C)=O)[C@H](O[C@H](C)C(=O)N[C@@H](C)C(=O)N[C@H](CCC(=O)N[C@@H](CCC[C@@H]([NH3+])C(=O)[O-])C(=O)N[C@H](C)C(=O)[O-])C(=O)[O-])[C@H]1NC(C)=O
- a nascent peptidoglycan (mycobacteria) (MNXM1562750; metacycM:CPD-24794), C130H205N16O49P2*, charge -6, SMILES [*]O[C@H]1[C@H](O)[C@@H](NC(C)=O)[C@H](O[C@H]2[C@H](O[C@H](C)C(=O)N[C@@H](C)C(=O)N[C@H](CCC(=O)N[C@@H](CCC[C@@H]([NH3+])C(=O)[O-])C(=O)N[C@H](C)C(=O)N[C@H](C)C(=O)[O-])C(=O)[O-])[C@@H](NC(C)=O)[C@H](O[C@H]3[C@H](O)[C@@H](NC(C)=O)[C@H](O[C@H]4[C@H](O[C@H](C)C(=O)N[C@@H](C)C(=O)N[C@H](CCC(=O)N[C@@H](CCC[C@@H]([NH3+])C(=O)[O-])C(=O)N[C@H](C)C(=O)N[C@H](C)C(=O)[O-])C(=O)[O-])[C@@H](NC(C)=O)[C@@H](OP(=O)([O-])OP(=O)([O-])OC/C=C(/C)CC/C=C(/C)CC/C=C(/C)CC/C=C(/C)CC/C=C(/C)CC/C=C(/C)CC/C=C(/C)CC/C=C(\C)CC/C=C(\C)CCC=C(C)C)O[C@@H]4CO)O[C@@H]3CO)O[C@@H]2CO)O[C@@H]1CO
- a peptidoglycan internal segment (mycobacteria) (MNXM1562751; metacycM:CPD-24795), C80H124N16O43*2, charge -4, SMILES [*]O[C@@H]1O[C@H](CO)[C@@H](O[C@@H]2O[C@H](CO)[C@@H](O[C@@H]3O[C@H](CO)[C@@H](O[C@@H]4O[C@H](CO)[C@@H](O[*])[C@H](O)[C@H]4NC(C)=O)[C@H](O[C@H](C)C(=O)N[C@@H](C)C(=O)N[C@H](CCC(=O)N[C@@H](CCC[C@@H]([NH3+])C(=O)[O-])C(=O)N[C@H](C)C(=O)N[C@H](C)C(=O)[O-])C(=O)[O-])[C@H]3NC(C)=O)[C@H](O)[C@H]2NC(C)=O)[C@H](O[C@H](C)C(=O)N[C@@H](C)C(=O)N[C@H](CCC(=O)N[C@@H](CCC[C@@H]([NH3+])C(=O)[O-])C(=O)N[C@H](C)C(=O)N[C@H](C)C(=O)[O-])C(=O)[O-])[C@H]1NC(C)=O
- H2O (WATER; mnx:WATER), H2O, charge 0, SMILES [H]O[H]

The same reaction in each source database:
- MetaCyc RXN-11030: a nascent peptidoglycan (mycobacteria) + a peptidoglycan internal segment (mycobacteria) + 3 H2O => a peptidoglycan with L,D cross-links  (mycobacteria) + 4 D-alanine
